Organism: Dehalococcoides mccartyi (strain CBDB1)

Sub-pathway: glycine from L-serine
Step 1 of 1: Serine hydroxymethyltransferase, gene glyA (cbdbA390), UniProt Q3ZZG3, EC 2.1.2.1
  (6R)-5,10-methylene-5,6,7,8-tetrahydrofolate + glycine + H2O = (6S)-5,6,7,8-tetrahydrofolate + L-serine [RHEA:15481]
  Cofactors: pyridoxal 5'-phosphate
  Location: Cytoplasm
  Evidence for the pathway: by sequence model

Pathway: glycine biosynthesis (amino-acid biosynthesis) in Dehalococcoides mccartyi (strain CBDB1).
